HDAC5 (histone deacetylase 5)
Homo sapiens, PhosphoSitePlus regulatory sites

Protein type: DEACETYLASE; Deacetylase; EC 3.5.1.98; Hydrolase
UniProt: Q9UQL6

Modified sites with a known effect (8):
- S259 phosphorylation: FPLRKTAsEPNLKVR | function: activity, induced; molecular association, regulation; enzymatic activity, inhibited; intracellular localization | process: cell cycle regulation; apoptosis, induced; transcription, induced; transcription, altered; cell differentiation, altered; chromatin organization, altered; cell growth, induced; cell motility, altered | protein binding: HDAC3 (disrupted); 14-3-3 epsilon (induced); TBL1X (disrupted); TBL1XR1 (disrupted); GPS2 (disrupted); 14-3-3 beta (disrupted); 14-3-3 beta (induced); PRKD3 (disrupted); SMRT (disrupted); N-CoR1 (induced); PRKD1 (disrupted); PRKD2 (disrupted) | PMID 11081517; 16980613; 18184930; 18332134; 18951085; 21081666; 22243750; 24120667; 24207022; 24841198; 25012661; 28343149; 32485181
- S278 phosphorylation: QKVAERRsSPLLRRK | function: molecular association, regulation; enzymatic activity, induced | protein binding: GPS2 (induced); N-CoR1 (disrupted); SMRT (induced); HDAC3 (induced); TBL1X (induced); TBL1XR1 (induced); 14-3-3 epsilon (disrupted) | note: S278/279A mutant shows a slight decrease in the deacetylation activity; reduced NCoR complex ( NCOR1, TBL1X, TBL1XR1) binding in mitotic cells allows for increased phosphorylation of this site by AurB | PMID 21081666; 22865920
- S279 phosphorylation: KVAERRSsPLLRRKD | function: molecular association, regulation; intracellular localization; protein conformation; phosphorylation; enzymatic activity, induced | process: neural plasticity; transcription, inhibited | protein binding: SMRT (induced); TBL1X (induced); TBL1XR1 (induced); 14-3-3 beta (disrupted); 14-3-3 beta (induced); N-CoR1 (disrupted); GPS2 (induced); HDAC3 (induced) | note: PKA activation and phosphorylation of this site may reduce phosphorylation of HDAC5 S498 and promotes nuclear retention; regulates HDAC5's import-export from nucleus | PMID 20716686; 21081666; 22243750; 23161540
- S498 phosphorylation: RPLSRTQsSPLPQSP | function: activity, induced; molecular association, regulation; enzymatic activity, inhibited; intracellular localization | process: cell cycle regulation; apoptosis, induced; transcription, induced; transcription, altered; cell differentiation, altered; chromatin organization, altered; cell growth, induced; cell motility, altered | protein binding: HDAC3 (disrupted); 14-3-3 epsilon (induced); TBL1X (disrupted); TBL1XR1 (disrupted); GPS2 (disrupted); 14-3-3 beta (induced); PRKD3 (disrupted); SMRT (disrupted); N-CoR1 (induced); PRKD1 (disrupted); PRKD2 (disrupted) | PMID 11081517; 18184930; 18332134; 18951085; 21081666; 22243750; 23161540; 24120667; 24207022; 25012661; 28343149; 32485181
- S611 phosphorylation: VKDEEGEsGAEEGPD | function: molecular association, regulation; intracellular localization | protein binding: MEF2D (disrupted); GPS2 (induced); HDAC3 (disrupted); SMRT (induced); N-CoR1 (induced); TBL1X (induced); TBL1XR1 (induced) | note: interactions have been defined by quantitative mass spectrometry | PMID 24920159
- Y642 phosphorylation: PLQPLQVyQAPLSLA | function: intracellular localization | PMID 32612176
- S661 phosphorylation: QALGRTQsSPAAPGG | function: intracellular localization | protein binding: 14-3-3 beta (induced) | note: 14-3-3-dependent nuclear export | PMID 18951085
- S1108 phosphorylation: AAAAREHsPRPAEEP | function: molecular association, regulation; intracellular localization | protein binding: GPS2 (induced); SMRT (induced); HDAC3 (induced); N-CoR1 (induced); TBL1X (induced); TBL1XR1 (induced) | note: interactions have been defined by quantitative mass spectrometry | PMID 24920159
